Dextropropoxyphene
Homo sapiens, Comparative Toxicogenomics Database, MeSH D011431

Dextropropoxyphene binds to protein:
- CES1, CES2 (PMID 10381793)

Interactions in context:
- Dextropropoxyphene inhibits the reaction [SLC22A2 protein results in increased uptake of 4-(4-dimethylaminostyryl)-1-methylpyridinium] (PMID 21599003)
